Relations of Homo sapiens ACOT4 in Recon X, through Pathway Commons
Pathway Commons derived these pairs by rule from the database's reactions. Any PMIDs belong to those reactions, and may not test the pair.

ACOT4 catalyses a step that follows the step catalysed by ABCD1 [PMID 9153233, 10092594, 10578051, 16103133, 16940157]; ACAA1 [PMID 1679347, 7487879, 7649996, 7775433, 7923814, 8188243 and 26 more]; ACAT2 [PMID 9153233, 10092594, 10578051, 10817395, 10944470, 11013297 and 5 more]; ACOT2 [PMID 9153233, 10092594, 10578051, 10817395, 10944470, 11013297 and 4 more]; ACOT8 [PMID 1121274, 3746130, 6378901, 9153233, 10092594, 10578051 and 10 more]; ACOX1 [PMID 9153233, 9827430, 10092594, 10578051, 11124748, 15007068 and 4 more]; ACOX3 [PMID 1679347, 7487879, 8188243, 11013297, 11591435, 12814641 and 1 more]; ACSL1 [PMID 9153233, 9784915, 10092594, 10479480, 10578051, 10675551 and 10 more]; ACSL3 [PMID 9153233, 9784915, 10092594, 10479480, 10578051, 10675551 and 10 more]; ACSL4 [PMID 9153233, 9784915, 10092594, 10479480, 10578051, 10675551 and 10 more]; ACSL5 [PMID 9153233, 9784915, 10092594, 10479480, 10578051, 10675551 and 10 more]; ALDOB [PMID 1735445, 1988962, 2355017, 6361812, 7892212, 9153233 and 9 more]; ALDOC [PMID 1735445, 1988962, 2355017, 6361812, 7892212, 9153233 and 9 more]; BAAT [PMID 9153233, 10092594, 10578051, 10817395, 10884298, 10944470 and 6 more]; CRAT [PMID 7654220, 7829107, 9153233, 10092594, 10578051, 10817395 and 7 more]; CROT [PMID 2005, 7829107, 9153233, 10092594, 10578051, 10817395 and 12 more]; EHHADH [PMID 1679347, 7487879, 8188243, 9153233, 10092594, 10578051 and 6 more]; GNPAT [PMID 9153233, 9459311, 10092594, 10578051, 10817395, 10944470 and 5 more]; GRHPR [PMID 216417, 2537226, 2689175, 6252205, 9038835, 16753811]; HSD17B4 [PMID 1679347, 7487879, 8188243, 9153233, 9827430, 10092594 and 11 more]; IDH1 [PMID 1735445, 1988962, 2355017, 6361812, 7892212, 9153233 and 9 more]; IDH2 [PMID 1735445, 1988962, 2355017, 6361812, 7892212, 9153233 and 9 more]; ITPA [PMID 1735445, 1988962, 2355017, 6361812, 7892212, 9153233 and 9 more]; MLYCD [PMID 11013297, 12123667, 12955715]; SCP2 [PMID 1703300, 9153233, 10092594, 10578051, 10706581, 10817395 and 6 more].
ACOT4 catalyses a step that follows the step catalysed by SLC27A2 [PMID 9153233, 9784915, 10092594, 10479480, 10578051, 10675551 and 10 more]; TUBA8 [PMID 9153233, 9827430, 10092594, 10578051, 11124748, 15007068 and 4 more].
ACOT4 catalyses a step that precedes the step catalysed by ABCD1 [PMID 9153233, 10092594, 10578051, 16103133, 16940157]; ACAA1 [PMID 1679347, 3821403, 6766863, 7487879, 7649996, 7775433 and 41 more]; ACOT8 [PMID 1121274, 3746130, 6378901, 9153233, 10092594, 10578051 and 10 more]; ACOX1 [PMID 3821403, 7876265, 9153233, 9827430, 10092594, 10578051 and 21 more]; ACOX2 [PMID 11673457, 12054595]; ACOX3 [PMID 1679347, 7487879, 8188243, 9153233, 10092594, 10578051 and 13 more]; ACSL1 [PMID 9153233, 9784915, 10092594, 10479480, 10548543, 10578051 and 13 more]; ACSL3 [PMID 9153233, 9784915, 10092594, 10479480, 10578051, 10675551 and 12 more]; ACSL4 [PMID 9153233, 9784915, 10092594, 10479480, 10578051, 10675551 and 12 more]; ACSL5 [PMID 9153233, 9784915, 10092594, 10479480, 10578051, 10675551 and 12 more]; ALDOB [PMID 1735445, 1988962, 2355017, 6361812, 7892212, 9153233 and 11 more]; ALDOC [PMID 1735445, 1988962, 2355017, 6361812, 7892212, 9153233 and 11 more]; BAAT [PMID 9153233, 10092594, 10578051, 10817395, 10884298, 10944470 and 8 more]; BPGM [PMID 216417, 254224, 2537226, 6252205, 16753811, 28245076 and 1 more]; CRAT [PMID 7654220, 7829107, 9153233, 10092594, 10578051, 10817395 and 9 more]; CROT [PMID 2005, 7829107, 9153233, 10092594, 10578051, 10817395 and 12 more]; EHHADH [PMID 1679347, 7487879, 8188243, 9153233, 10092594, 10578051 and 12 more]; HSD17B4 [PMID 1679347, 3821403, 7487879, 7876265, 8188243, 9153233 and 27 more]; MIA3 [PMID 216417, 2537226, 6252205, 16753811]; PGAM1 [PMID 216417, 254224, 2537226, 6252205, 16753811, 28245076 and 1 more]; PGK1 [PMID 216417, 2537226, 6252205, 16753811]; PGK2 [PMID 216417, 2537226, 6252205, 16753811]; PHGDH [PMID 216417, 2537226, 6252205, 10713460, 16753811]; SCP2 [PMID 1703300, 8656081, 9153233, 9245689, 10092594, 10578051 and 13 more]; SLC27A2 [PMID 9153233, 9784915, 10092594, 10198260, 10479480, 10578051 and 15 more].
ACOT4 catalyses a step that precedes the step catalysed by TUBA8 [PMID 3821403, 7876265, 9153233, 9827430, 10092594, 10578051 and 21 more].
ACOT4 controls consumption of (13E)-16-carboxy-Delta(13)-17,18,19,20-tetranor-leukotriene E4 [PMID 11673457]; 18-carboxy-19,20-dinor-leukotriene E4 [PMID 11673457]; D-glycerate [PMID 216417, 2537226, 6252205, 16753811]; Omega-Carboxy-trinor-leukotriene B4 [PMID 11673457]; behenate [PMID 9153233, 10092594, 10578051, 16103133, 16940157]; chenodeoxycholate [PMID 10817395, 10944470, 11454857, 11673457]; chenodeoxycholoyl-CoA [PMID 10817395, 10944470, 11454857, 11673457]; cholate [PMID 10817395, 10944470, 11454857, 11673457]; choloyl-CoA(4-) [PMID 10817395, 10944470, 11454857, 11673457]; coenzyme A(4-) [PMID 9153233, 10092594, 10578051, 10817395, 10944470, 11013297 and 4 more]; icosanoate [PMID 9153233, 10092594, 10578051, 16103133, 16940157]; icosanoyl-CoA [PMID 9153233, 10092594, 10578051, 16103133, 16940157]; octadecanoate [PMID 9153233, 10092594, 10578051, 16103133, 16940157]; propionate [PMID 11013297]; propionyl-CoA(4-) [PMID 11013297]; stearoyl-CoA(4-) [PMID 9153233, 10092594, 10578051, 16103133, 16940157]; succinyl-CoA(5-) [PMID 15007068, 16940157, 18538142]; tetracosanoate [PMID 9153233, 10092594, 10578051, 16103133, 16940157]; tetracosanoyl-CoA [PMID 9153233, 10092594, 10578051, 16103133, 16940157].
ACOT4 controls production of (13E)-16-carboxy-Delta(13)-17,18,19,20-tetranor-leukotriene E4 [PMID 11673457]; 18-carboxy-19,20-dinor-leukotriene E4 [PMID 11673457]; 3-phosphonato-D-glycerate(3-) [PMID 216417, 2537226, 6252205, 16753811]; Omega-Carboxy-trinor-leukotriene B4 [PMID 11673457]; behenate [PMID 9153233, 10092594, 10578051, 16103133, 16940157]; chenodeoxycholate [PMID 10817395, 10944470, 11454857, 11673457]; chenodeoxycholoyl-CoA [PMID 10817395, 10944470, 11454857, 11673457]; cholate [PMID 10817395, 10944470, 11454857, 11673457]; choloyl-CoA(4-) [PMID 10817395, 10944470, 11454857, 11673457]; coenzyme A(4-) [PMID 9153233, 10092594, 10578051, 10817395, 10944470, 11013297 and 6 more]; icosanoate [PMID 9153233, 10092594, 10578051, 16103133, 16940157]; icosanoyl-CoA [PMID 9153233, 10092594, 10578051, 16103133, 16940157]; octadecanoate [PMID 9153233, 10092594, 10578051, 16103133, 16940157]; propionate [PMID 11013297]; propionyl-CoA(4-) [PMID 11013297]; stearoyl-CoA(4-) [PMID 9153233, 10092594, 10578051, 16103133, 16940157]; succinate(2-) [PMID 15007068, 16940157, 18538142]; tetracosanoate [PMID 9153233, 10092594, 10578051, 16103133, 16940157]; tetracosanoyl-CoA [PMID 9153233, 10092594, 10578051, 16103133, 16940157].